Automatic matches of the figure's words to Homo sapiens gene names (unchecked): GDNF, RET, GFRA1, DOK4, RAP1GAP, TIAM1, VAV2, CDC42, RAC1

Caption: Model describing the proposed role of Rap1GAP in the control of GDNF-induced Ret signaling. After activation of Ret by the heterocomplex GDNF/GFRα1, Ret becomes phosphorylated at different tyrosine sites. In particular, the Tyr1062 has been described to mediate the activation of Dok-4, which then triggers a sustained activation of Rap1-ERK1/2 pathway and neurite outgrowth. At the same time, Ret activation results in phosphorylation of the Tyr981 (Y981), which is the docking site involved in the recruitment of the negative signaling regulator Rap1GAP. Thus, Rap1GAP counterbalances the Dok-4/Rap1/ERK1/2 pathway and controls neurite outgrowth. The figure also shows a possible role of PKA in the inhibition of Rap1GAP activity (dashed line), and indicates the potential involvement of Rap1 in the modulation of neurite outgrowth through the concomitant activation of Vav2 and/or Tiam1, two GEFs for Rac1 and Cdc-42 (dashed arrow).
Paper: The GTPase-activating protein Rap1GAP: A new player to modulate Ret signaling. Gustavo Paratcha, et al. Cell Res. 2011 Feb;21(2):217-219. PMC3193436, F1
Pathway figure: Model describing the proposed role of Rap1GAP in the control of GDNF-induced Ret signaling
